Left side:
- (3R)-hydroxy-(15Z)-tetracosenoyl-CoA [(3R,15Z)-3-hydroxytetracosenoyl-CoA(4−)]: CHEBI:76392; formula C45H76N7O18P3S, charge -4; SMILES CCCCCCCC/C=C\CCCCCCCCCCC[C@@H](O)CC(=O)SCCNC(=O)CCNC(=O)[C@H](O)C(C)(C)COP(=O)([O-])OP(=O)([O-])OC[C@H]1O[C@@H](n2cnc3c(N)ncnc32)[C@H](O)[C@@H]1OP(=O)([O-])[O-]
Right side:
- (2E,15Z)-tetracosadienoyl-CoA [(2E,15Z)-tetracosadienoyl-CoA(4−)]: CHEBI:76393; formula C45H74N7O17P3S, charge -4; SMILES CCCCCCCC/C=C\CCCCCCCCCCC/C=C/C(=O)SCCNC(=O)CCNC(=O)[C@H](O)C(C)(C)COP(=O)([O-])OP(=O)([O-])OC[C@H]1O[C@@H](n2cnc3c(N)ncnc32)[C@H](O)[C@@H]1OP(=O)([O-])[O-]
- H2O [water]: CHEBI:15377; formula H2O, charge 0; SMILES O
Reaction SMILES (left to right): CCCCCCCC/C=C\CCCCCCCCCCC[C@@H](O)CC(=O)SCCNC(=O)CCNC(=O)[C@H](O)C(C)(C)COP(=O)([O-])OP(=O)([O-])OC[C@H]1O[C@@H](N2C=NC3=C2N=CN=C3N)[C@H](O)[C@@H]1OP(=O)([O-])[O-]>>CCCCCCCC/C=C\CCCCCCCCCCC/C=C/C(=O)SCCNC(=O)CCNC(=O)[C@H](O)C(C)(C)COP(=O)([O-])OP(=O)([O-])OC[C@H]1O[C@@H](N2C=NC3=C2N=CN=C3N)[C@H](O)[C@@H]1OP(=O)([O-])[O-].[H]O[H]
Status: approved, chemically balanced.

Enzymes curated in Swiss-Prot (3 proteins, 3 organisms):
- Homo sapiens (Human): HSD17B4, Peroxisomal multifunctional enzyme type 2 (P51659; physiological direction right-to-left; curator inference; PMID:11734571)
- Mus musculus (Mouse): Hsd17b4, Peroxisomal multifunctional enzyme type 2 (P51660; physiological direction right-to-left; by similarity)
- Rattus norvegicus (Rat): Hsd17b4, Peroxisomal multifunctional enzyme type 2 (P97852; physiological direction right-to-left; by similarity)

Literature: PMID:18554506

These participants make up RHEA:39271: (3R)-hydroxy-(15Z)-tetracosenoyl-CoA = (2E,15Z)-tetracosadienoyl-CoA + H2O
Gene Ontology function: GO:0102158 very-long-chain (3R)-3-hydroxyacyl-CoA dehydratase activity
Specific form of: a very-long-chain (3R)-3-hydroxyacyl-CoA = a very-long-chain (2E)-enoyl-CoA + H2O (RHEA:45812)
